A biochemical reaction

[Equation]
Daidzein + S-Adenosyl-L-methionine <=> Formononetin + S-Adenosyl-L-homocysteine

[Compounds]
S-Adenosyl-L-methionine (C00019, C15H22N6O5S)
S-Adenosyl-L-homocysteine (C00021, C14H20N6O5S)
Formononetin (C00858, C16H12O4)
Daidzein (C10208, C15H10O4)

[Substrate-product pairs]
S-Adenosyl-L-methionine / S-Adenosyl-L-homocysteine (RC00003)
Formononetin / Daidzein (RC00392)

[Pathways]
Isoflavonoid biosynthesis (map00943)
Metabolic pathways (map01100)
Biosynthesis of secondary metabolites (map01110)

[Modules]
Pterocarpan biosynthesis, daidzein => medicarpin (M00942)

This reaction is S-adenosyl-L-methionine:daidzein 4'-O-methyltransferase.
KEGG reaction R06564

[Enzymes]
isoflavone 4'-O-methyltransferase (EC 2.1.1.46)
2,7,4'-trihydroxyisoflavanone 4'-O-methyltransferase (EC 2.1.1.212)

[Orthologs]
2,7,4'-trihydroxyisoflavanone 4'-O-methyltransferase / isoflavone 4'-O-methyltransferase (HI4OMT, K13259)
